sodium arsenite (part 25 of 66)
Homo sapiens, Comparative Toxicogenomics Database, MeSH C017947

- sodium arsenite results in increased stability of and affects the localization of HIPK2 protein (PMID 27884605)
- HIPK3 mRNA alternative form promotes the reaction [sodium arsenite results in decreased expression of and affects the localization of SLC2A4 protein] (PMID 39771098)
- HIPK3 mRNA alternative form promotes the reaction [sodium arsenite results in decreased expression of IGF2BP2 protein] (PMID 39771098)
- HIPK3 mRNA alternative form promotes the reaction [sodium arsenite results in decreased expression of PPARG protein] (PMID 39771098)
- [sodium arsenite results in increased abundance of Arsenic] which results in decreased expression of HIPK3 mRNA (PMID 39836092)
- [sodium arsenite results in increased abundance of Arsenic] which results in increased expression of HIRIP3 mRNA (PMID 39836092)
- [sodium arsenite co-treated with Tretinoin] results in increased expression of HIST2H2AB protein (PMID 39571964)
- [sodium arsenite co-treated with Tretinoin] results in increased expression of HIST2H2BF protein (PMID 39571964)
- [[sodium arsenite results in increased abundance of Arsenic] co-treated with [manganese chloride results in increased abundance of Manganese]] results in decreased expression of HIVEP1 mRNA (PMID 39836092)
- [sodium arsenite results in increased abundance of Arsenic] which results in decreased expression of HIVEP2 mRNA (PMID 39836092)
- MALAT1 mRNA affects the reaction [sodium arsenite results in increased expression of HK2 protein] (PMID 27287256)
- [[sodium arsenite results in increased abundance of Arsenic] co-treated with [manganese chloride results in increased abundance of Manganese]] results in increased expression of HK2 mRNA (PMID 39836092)
- [sodium arsenite results in increased abundance of Arsenic] which results in increased expression of HK2 mRNA (PMID 39836092)
- [sodium arsenite results in increased abundance of Arsenic] which results in decreased expression of HLA-B mRNA (PMID 39836092)
- sodium arsenite results in decreased expression of and affects the splicing of HLA-DMA mRNA (PMID 25879800)
- sodium arsenite inhibits the reaction [IFNG protein results in increased expression of HLA-DRA mRNA] (PMID 30021835)
- sodium arsenite results in decreased expression of and affects the splicing of HLA-F mRNA (PMID 25879800)
- [[sodium arsenite results in increased abundance of Arsenic] co-treated with [manganese chloride results in increased abundance of Manganese]] results in decreased expression of HLTF mRNA (PMID 39836092)
- [sodium arsenite results in increased abundance of Arsenic] which results in decreased expression of HLTF mRNA (PMID 39836092)
- [[sodium arsenite results in increased abundance of Arsenic] co-treated with [manganese chloride results in increased abundance of Manganese]] results in decreased expression of HMCES mRNA (PMID 39836092)
- [sodium arsenite results in increased abundance of Arsenic] which results in decreased expression of HMCES mRNA (PMID 39836092)
- [sodium arsenite results in increased abundance of Arsenic] which results in decreased expression of HMG20A mRNA (PMID 39836092)
- [sodium arsenite co-treated with Tretinoin] results in increased expression of HMGA1 protein (PMID 39571964)
- [sodium arsenite results in increased abundance of arsenite] which results in decreased expression of HMGA1 mRNA (PMID 32076005)
- [[sodium arsenite results in increased abundance of Arsenic] co-treated with [manganese chloride results in increased abundance of Manganese]] results in decreased expression of HMGB2 mRNA (PMID 39836092)
- [sodium arsenite results in increased abundance of Arsenic] which results in decreased expression of HMGB2 mRNA (PMID 39836092)
- [[sodium arsenite results in increased abundance of Arsenic] co-treated with [manganese chloride results in increased abundance of Manganese]] results in decreased expression of HMGCR mRNA (PMID 39836092)
- [sodium arsenite results in increased abundance of Arsenic] which results in decreased expression of HMGCR mRNA (PMID 39836092)
- [sodium arsenite co-treated with Tretinoin] results in decreased expression of HMGCS1 protein (PMID 39571964)
- [[sodium arsenite results in increased abundance of Arsenic] co-treated with [manganese chloride results in increased abundance of Manganese]] results in decreased expression of HMGCS1 mRNA (PMID 39836092)
- [sodium arsenite results in increased abundance of Arsenic] which results in decreased expression of HMGCS1 mRNA (PMID 39836092)
- 1,10-phenanthroline inhibits the reaction [sodium arsenite results in increased expression of HMOX1 mRNA] (PMID 9747510)
- 2-tert-butylhydroquinone promotes the reaction [sodium arsenite results in increased expression of HMOX1 protein] (PMID 26878773)
- 3-(4-methylphenylsulfonyl)-2-propenenitrile inhibits the reaction [sodium arsenite results in increased expression of HMOX1 protein] (PMID 26404762)
- acetovanillone inhibits the reaction [sodium arsenite results in increased expression of HMOX1 protein] (PMID 19414066)
- Acetylcysteine inhibits the reaction [sodium arsenite promotes the reaction [NFE2L2 protein binds to HMOX1 enhancer]] (PMID 26291278)
- Acetylcysteine inhibits the reaction [[sodium arsenite results in increased abundance of arsenite] which results in increased expression of HMOX1 mRNA] (PMID 31272005)
- Acetylcysteine inhibits the reaction [sodium arsenite results in increased expression of HMOX1 mRNA] (PMID 26291278, 9747510)
- Acetylcysteine inhibits the reaction [sodium arsenite results in increased expression of HMOX1 protein] (PMID 16959797, 26291278, 26404762)
- [Acetylcysteine results in increased abundance of Glutathione] inhibits the reaction [sodium arsenite results in increased expression of HMOX1 mRNA] (PMID 20020861)
- [Benzo(a)pyrene co-treated with sodium arsenite] results in increased expression of HMOX1 mRNA (PMID 11854143)
- [Cadmium Chloride co-treated with sodium arsenite] results in increased expression of HMOX1 mRNA (PMID 26472158)
- Calcitriol promotes the reaction [sodium arsenite results in increased expression of HMOX1 protein] (PMID 37968493)
- Curcumin promotes the reaction [sodium arsenite results in increased expression of HMOX1 protein] (PMID 34758851)
- Decitabine inhibits the reaction [sodium arsenite results in increased expression of HMOX1 protein] (PMID 26409248)
- diacetyldichlorofluorescein inhibits the reaction [sodium arsenite results in increased expression of HMOX1 mRNA] (PMID 16959797)
- diacetyldichlorofluorescein inhibits the reaction [sodium arsenite results in increased expression of HMOX1 protein] (PMID 16959797)
- ferulic acid inhibits the reaction [[sodium arsenite results in increased abundance of Arsenic] which results in decreased expression of HMOX1 protein] (PMID 38881217)
- Genistein inhibits the reaction [sodium arsenite results in increased expression of HMOX1 mRNA] (PMID 9722676)
- herbimycin inhibits the reaction [sodium arsenite results in increased expression of HMOX1 mRNA] (PMID 9722676)
- HMOX1 mutant form promotes the reaction [sodium arsenite results in increased cleavage of PARP1 protein] (PMID 21910007)
- HMOX1 protein affects the reaction [sodium arsenite inhibits the reaction [TNF protein results in increased expression of ICAM1 protein]] (PMID 19371606)
- HMOX1 protein affects the reaction [sodium arsenite results in increased expression of VEGFA mRNA] (PMID 20083128)
- HMOX1 protein affects the reaction [sodium arsenite results in increased expression of VEGFA protein] (PMID 20083128)
- HMOX1 protein promotes the reaction [sodium arsenite results in increased expression of NFE2L2 protein] (PMID 20519851)
- HMOX1 protein results in decreased susceptibility to sodium arsenite (PMID 20519851)
- HSF1 protein inhibits the reaction [sodium arsenite results in increased expression of HMOX1 mRNA] (PMID 15618017)
- MAPK8 protein affects the reaction [sodium arsenite results in increased expression of HMOX1 mRNA] (PMID 26291278)
- NFE2L2 mutant form inhibits the reaction [sodium arsenite results in increased expression of HMOX1 mRNA] (PMID 10874044)
- NFE2L2 promotes the reaction [sodium arsenite results in increased expression of HMOX1 mRNA] (PMID 26535918)
- NFE2L2 protein affects the reaction [Curcumin promotes the reaction [sodium arsenite results in increased expression of HMOX1 protein]] (PMID 34758851)
- NFE2L2 protein affects the reaction [sodium arsenite results in increased expression of HMOX1 mRNA] (PMID 30309986)
- NFE2L2 protein affects the reaction [sodium arsenite results in increased expression of HMOX1 protein] (PMID 30309986)
- NFE2L2 protein promotes the reaction [sodium arsenite results in increased expression of HMOX1 mRNA] (PMID 28125038, 30186748)
- NFE2L2 protein promotes the reaction [sodium arsenite results in increased expression of HMOX1 protein] (PMID 27286880)
- Oxygen deficiency inhibits the reaction [sodium arsenite results in increased expression of HMOX1 protein] (PMID 27286880)
- Potassium Dichromate inhibits the reaction [sodium arsenite promotes the reaction [JUN protein binds to HMOX1 promoter]] (PMID 16775837)
- Potassium Dichromate inhibits the reaction [sodium arsenite promotes the reaction [NFE2L2 protein binds to HMOX1 promoter]] (PMID 16775837)
- Potassium Dichromate inhibits the reaction [sodium arsenite results in increased expression of HMOX1 mRNA] (PMID 16775837)
- Potassium Dichromate inhibits the reaction [sodium arsenite results in increased expression of HMOX1 protein] (PMID 16775837)
- pyrazolanthrone inhibits the reaction [sodium arsenite results in increased expression of HMOX1 mRNA] (PMID 26291278)
- pyrazolanthrone inhibits the reaction [sodium arsenite results in increased expression of HMOX1 protein] (PMID 26291278, 26404762)
- SB 203580 inhibits the reaction [sodium arsenite results in increased expression of HMOX1 protein] (PMID 26404762)
- [sodium arsenite co-treated with daphnetin] results in increased expression of HMOX1 protein (PMID 30738023)
- [sodium arsenite co-treated with dimethylarsine analog co-treated with methylarsine analog] results in increased expression of HMOX1 mRNA (PMID 25873331)
- [sodium arsenite co-treated with dimethylarsine analog co-treated with methylarsine analog] results in increased expression of HMOX1 protein (PMID 25873331)
- [sodium arsenite co-treated with manidipine] results in increased expression of HMOX1 mRNA (PMID 15085064)
- [sodium arsenite co-treated with manidipine] results in increased expression of HMOX1 protein (PMID 15085064)
- [sodium arsenite co-treated with monomethylarsonic acid co-treated with Cacodylic Acid] affects the expression of HMOX1 mRNA (PMID 23192986)
- [sodium arsenite co-treated with Tetrachlorodibenzodioxin] results in increased expression of HMOX1 mRNA (PMID 20188822)
- [sodium arsenite co-treated with Tretinoin] results in increased expression of HMOX1 protein (PMID 39571964)
- sodium arsenite promotes the reaction [JUN protein binds to HMOX1 promoter] (PMID 16775837)
- sodium arsenite promotes the reaction [NFE2L2 protein binds to HMOX1 enhancer] (PMID 20083128, 26291278)
- sodium arsenite promotes the reaction [NFE2L2 protein binds to HMOX1 promoter] (PMID 16775837)
- [[sodium arsenite results in increased abundance of Arsenic] co-treated with [manganese chloride results in increased abundance of Manganese]] results in increased expression of HMOX1 mRNA (PMID 39836092)
- [sodium arsenite results in increased abundance of Arsenic] which results in decreased expression of HMOX1 protein (PMID 38881217)
- [sodium arsenite results in increased abundance of Arsenic] which results in increased expression of HMOX1 mRNA (PMID 33434570, 39836092)
- [sodium arsenite results in increased abundance of Arsenic] which results in increased expression of HMOX1 protein (PMID 33434570)
- [sodium arsenite results in increased abundance of arsenite] which results in increased expression of HMOX1 mRNA (PMID 31272005, 32076005)
- [sodium arsenite results in increased activity of [MAPK3 protein co-treated with MAPK1 protein]] which results in increased expression of HMOX1 (PMID 22634503)
- sodium arsenite results in increased expression of and affects the splicing of HMOX1 mRNA (PMID 25879800)
- SQSTM1 protein promotes the reaction [sodium arsenite results in increased expression of HMOX1 mRNA] (PMID 28125038)
- tetramethylpyrazine inhibits the reaction [sodium arsenite results in increased expression of HMOX1 protein] (PMID 26404762)
- Tretinoin inhibits the reaction [sodium arsenite results in increased expression of HMOX1 mRNA] (PMID 30309986)
- Tretinoin inhibits the reaction [sodium arsenite results in increased expression of HMOX1 protein] (PMID 30309986)
- Unithiol inhibits the reaction [sodium arsenite results in increased expression of HMOX1 mRNA] (PMID 25194983)
- Zinc deficiency promotes the reaction [sodium arsenite results in increased expression of HMOX1 mRNA] (PMID 30635848)
- [sodium arsenite co-treated with Tretinoin] results in increased expression of HNRNPA1 protein (PMID 39571964)
- HNRNPA2B1 protein affects the reaction [sodium arsenite results in increased expression of RPS3A mRNA] (PMID 37061066)
- HNRNPA2B1 protein affects the reaction [sodium arsenite results in increased expression of RPS3A protein] (PMID 37061066)
- HNRNPA2B1 protein affects the reaction [YTHDF2 protein affects the reaction [sodium arsenite results in increased expression of RPS3A mRNA]] (PMID 37061066)
- HNRNPA2B1 protein affects the reaction [YTHDF2 protein affects the reaction [sodium arsenite results in increased expression of RPS3A protein]] (PMID 37061066)
- HNRNPC protein affects the reaction [sodium arsenite results in increased expression of RPL18 protein] (PMID 37061066)
- HNRNPC protein affects the reaction [sodium arsenite results in increased expression of RPS11 protein] (PMID 37061066)
- HNRNPC protein affects the reaction [sodium arsenite results in increased expression of SNHG29 mRNA] (PMID 37061066)
- [sodium arsenite co-treated with Tretinoin] results in increased expression of HNRNPC protein (PMID 39571964)
- [[sodium arsenite results in increased abundance of Arsenic] co-treated with [manganese chloride results in increased abundance of Manganese]] results in increased expression of HNRNPCL1 mRNA (PMID 39836092)
- [sodium arsenite co-treated with Tretinoin] results in increased expression of HNRNPD protein (PMID 39571964)
- [sodium arsenite results in increased abundance of Arsenic] which results in decreased expression of HNRNPD mRNA (PMID 39836092)
- [sodium arsenite co-treated with Tretinoin] results in increased expression of HNRNPDL protein (PMID 39571964)
- [sodium arsenite results in increased abundance of Arsenic] which results in decreased expression of HNRNPF mRNA (PMID 39836092)
- [[sodium arsenite results in increased abundance of Arsenic] co-treated with [manganese chloride results in increased abundance of Manganese]] results in increased expression of HOMER1 mRNA (PMID 39836092)
- [[sodium arsenite results in increased abundance of Arsenic] co-treated with [manganese chloride results in increased abundance of Manganese]] results in decreased expression of HOMER2 mRNA (PMID 39836092)
- [sodium arsenite results in increased abundance of Arsenic] which results in decreased expression of HOOK3 mRNA (PMID 39836092)
- [sodium arsenite results in increased abundance of arsenite] which results in decreased expression of HOPX mRNA (PMID 32076005)
- [sodium arsenite results in increased abundance of Arsenic] which results in decreased expression of HOXA11 mRNA (PMID 39836092)
- [[sodium arsenite results in increased abundance of Arsenic] co-treated with [manganese chloride results in increased abundance of Manganese]] results in decreased expression of HOXA13 mRNA (PMID 39836092)
- [sodium arsenite results in increased abundance of Arsenic] which results in decreased expression of HOXA13 mRNA (PMID 39836092)
- [[sodium arsenite results in increased abundance of Arsenic] co-treated with [manganese chloride results in increased abundance of Manganese]] results in decreased expression of HOXA5 mRNA (PMID 39836092)
- [sodium arsenite results in increased abundance of Arsenic] which results in decreased expression of HOXA5 mRNA (PMID 39836092)
- [sodium arsenite results in increased abundance of Arsenic] which results in decreased expression of HOXC13 mRNA (PMID 39836092)
- [sodium arsenite results in increased abundance of Arsenic] which results in decreased expression of HOXC8 mRNA (PMID 39836092)
- [[sodium arsenite results in increased abundance of Arsenic] co-treated with [manganese chloride results in increased abundance of Manganese]] results in decreased expression of HOXD3 mRNA (PMID 39836092)
- [sodium arsenite results in increased abundance of Arsenic] which results in decreased expression of HPCAL1 mRNA (PMID 39836092)
- [sodium arsenite results in increased abundance of Arsenic] which results in decreased expression of HPF1 mRNA (PMID 39836092)
- [[sodium arsenite results in increased abundance of Arsenic] co-treated with [manganese chloride results in increased abundance of Manganese]] results in decreased expression of HPS5 mRNA (PMID 39836092)
- [sodium arsenite results in increased abundance of Arsenic] which results in decreased expression of HPS5 mRNA (PMID 39836092)
- Acetylcysteine inhibits the reaction [HRAS protein mutant form results in increased susceptibility to sodium arsenite] (PMID 25199681)
- HRAS protein mutant form results in increased susceptibility to sodium arsenite (PMID 25199681)
- [[sodium arsenite results in increased abundance of Arsenic] co-treated with [manganese chloride results in increased abundance of Manganese]] results in increased expression of HS3ST3A1 mRNA (PMID 39836092)
- [sodium arsenite results in increased abundance of Arsenic] which results in increased expression of HS3ST3A1 mRNA (PMID 39836092)
- [[sodium arsenite results in increased abundance of Arsenic] co-treated with [manganese chloride results in increased abundance of Manganese]] results in increased expression of HS3ST3B1 mRNA (PMID 39836092)
- [[sodium arsenite results in increased abundance of Arsenic] co-treated with [manganese chloride results in increased abundance of Manganese]] results in decreased expression of HS6ST1 mRNA (PMID 39836092)
- [sodium arsenite results in increased abundance of Arsenic] which results in decreased expression of HS6ST1 mRNA (PMID 39836092)
- [sodium arsenite results in increased abundance of Arsenic] which results in increased expression of HSD17B10 mRNA (PMID 39836092)
- [sodium arsenite results in increased abundance of Arsenic] which results in increased expression of HSD17B12 mRNA (PMID 39836092)
- Acetylcysteine inhibits the reaction [sodium arsenite promotes the reaction [NFE2L2 protein binds to HSF1 promoter]] (PMID 30309986)
- Dactinomycin inhibits the reaction [sodium arsenite results in increased expression of HSF1 mRNA] (PMID 30309986)
- Dactinomycin inhibits the reaction [sodium arsenite results in increased expression of HSF1 protein] (PMID 30309986)
- HSF1 promotes the reaction [sodium arsenite results in increased expression of HSPA4 mRNA] (PMID 30186748)
- HSF1 promotes the reaction [sodium arsenite results in increased expression of UBC mRNA] (PMID 30186748)
- NFE2L2 protein affects the reaction [sodium arsenite results in increased expression of HSF1 mRNA] (PMID 30309986)
- NFE2L2 protein affects the reaction [sodium arsenite results in increased expression of HSF1 protein] (PMID 30309986)
- Resveratrol inhibits the reaction [sodium arsenite results in decreased phosphorylation of HSF1 protein] (PMID 24412756)
- SMARCA4 protein affects the reaction [sodium arsenite results in increased expression of HSF1 mRNA] (PMID 30309986)
- sodium arsenite promotes the reaction [HSF1 protein binds to HSF1 protein] (PMID 11322385)
- sodium arsenite promotes the reaction [HSF1 protein binds to UBC promoter] (PMID 30186748)
- sodium arsenite promotes the reaction [MAFG protein binds to HSF1 promoter] (PMID 30309986)
- sodium arsenite promotes the reaction [MAFG protein binds to HSF1 protein] (PMID 30309986)
- sodium arsenite promotes the reaction [NFE2L2 protein binds to HSF1 promoter] (PMID 30309986)
- [[sodium arsenite results in increased abundance of Arsenic] co-treated with [manganese chloride results in increased abundance of Manganese]] results in increased expression of HSF1 mRNA (PMID 39836092)
- [sodium arsenite results in increased abundance of Arsenic] which results in increased expression of HSF1 mRNA (PMID 39836092)
- Tretinoin inhibits the reaction [sodium arsenite results in increased expression of HSF1 protein] (PMID 30309986)
- [sodium arsenite results in increased abundance of Arsenic] which results in increased expression of HSF2BP mRNA (PMID 39836092)
- PRMT1 mutant form promotes the reaction [sodium arsenite results in increased expression of HSP90AA1 mRNA] (PMID 23699174)
- [sodium arsenite co-treated with lead acetate] results in increased expression of HSP90AA1 protein (PMID 38072110)
- sodium arsenite promotes the reaction [HSP90AA1 protein binds to PKM protein] (PMID 38977090)
- [[sodium arsenite results in increased abundance of Arsenic] co-treated with [manganese chloride results in increased abundance of Manganese]] results in increased expression of HSP90AA1 mRNA (PMID 39836092)
- [sodium arsenite results in increased abundance of Arsenic] which results in increased expression of HSP90AA1 mRNA (PMID 39836092)
- [sodium arsenite co-treated with Tretinoin] results in increased expression of HSP90AB4P protein (PMID 39571964)
- [[sodium arsenite results in increased abundance of Arsenic] co-treated with [manganese chloride results in increased abundance of Manganese]] results in increased expression of HSPA13 mRNA (PMID 39836092)
- [sodium arsenite results in increased abundance of Arsenic] which results in increased expression of HSPA14 mRNA (PMID 39836092)
- HSPA1A protein results in increased susceptibility to sodium arsenite (PMID 23708403)
- N-acetylglucosaminono-1,5-lactone O-(phenylcarbamoyl)oxime inhibits the reaction [sodium arsenite results in increased expression of HSPA1A mRNA] (PMID 25087952)
- NFE2L2 protein affects the reaction [sodium arsenite results in increased expression of HSPA1A mRNA] (PMID 30309986)
- [sodium arsenite co-treated with lead acetate] results in increased expression of HSPA1A protein (PMID 38072110)
- TP53 protein promotes the reaction [sodium arsenite results in increased expression of HSPA1A mRNA] (PMID 16966095)
- [sodium arsenite co-treated with Tretinoin] results in increased expression of HSPA1B protein (PMID 39571964)
- [sodium arsenite co-treated with lead acetate] results in increased expression of HSPA2 protein (PMID 38072110)
- 2-(2-amino-3-methoxyphenyl)-4H-1-benzopyran-4-one inhibits the reaction [sodium arsenite results in increased expression of HSPA4 mRNA] (PMID 11322385)
- [sodium arsenite results in increased abundance of Arsenic] which results in increased expression of HSPA4 mRNA (PMID 39836092)
- [sodium arsenite co-treated with lead acetate] results in increased expression of HSPA4L protein (PMID 38072110)
- Acetylcysteine inhibits the reaction [sodium arsenite results in increased expression of HSPA5 protein] (PMID 32506763)
- HSPA5 protein affects the reaction [sodium arsenite results in increased secretion of TGFB1 protein] (PMID 33241020)
- oxymatrine inhibits the reaction [sodium arsenite results in increased expression of HSPA5 mRNA] (PMID 33241020)
- oxymatrine inhibits the reaction [sodium arsenite results in increased expression of HSPA5 protein] (PMID 33241020)
- Cycloheximide inhibits the reaction [sodium arsenite results in increased expression of HSPA7 mRNA] (PMID 9113384)
- sodium arsenite results in increased expression of and results in increased secretion of HSPA8 protein (PMID 26259607)
- 3-(4-methylphenylsulfonyl)-2-propenenitrile inhibits the reaction [sodium arsenite results in increased expression of HSPA9 protein] (PMID 20375080)
- HSPA9 protein inhibits the reaction [sodium arsenite affects the localization of TP53 protein] (PMID 20375080)
- HSPA9 protein inhibits the reaction [sodium arsenite results in increased phosphorylation of TP53 protein] (PMID 20375080)
- RELA mutant form inhibits the reaction [sodium arsenite results in increased expression of HSPA9 mRNA] (PMID 22706169)
- RELA mutant form inhibits the reaction [sodium arsenite results in increased expression of HSPA9 protein] (PMID 22706169)
- [sodium arsenite co-treated with pyrazolanthrone] promotes the reaction [HSPA9 protein binds to TP53 protein modified form] (PMID 22706169)
- sodium arsenite promotes the reaction [RELA protein results in increased expression of HSPA9 protein] (PMID 20375080)
- [[sodium arsenite results in increased abundance of Arsenic] co-treated with [manganese chloride results in increased abundance of Manganese]] results in increased expression of HSPA9 mRNA (PMID 39836092)
- [sodium arsenite results in increased abundance of Arsenic] which results in increased expression of HSPA9 mRNA (PMID 39836092)
- U 0126 inhibits the reaction [sodium arsenite results in increased expression of HSPA9 mRNA] (PMID 22706169)
- U 0126 inhibits the reaction [sodium arsenite results in increased expression of HSPA9 protein] (PMID 22706169)
- [sodium arsenite co-treated with lead acetate] results in increased expression of HSPB1 protein (PMID 38072110)
- [sodium arsenite co-treated with Tretinoin] results in increased expression of HSPB1 protein (PMID 39571964)
- [sodium arsenite results in increased abundance of Arsenic] which results in increased expression of HSPB1 mRNA (PMID 39836092)
- [[sodium arsenite results in increased abundance of Arsenic] co-treated with [manganese chloride results in increased abundance of Manganese]] results in decreased expression of HSPBAP1 mRNA (PMID 39836092)
- [sodium arsenite results in increased abundance of Arsenic] which results in decreased expression of HSPBAP1 mRNA (PMID 39836092)
- [sodium arsenite co-treated with lead acetate] results in increased expression of HSPD1 protein (PMID 38072110)
- [[sodium arsenite results in increased abundance of Arsenic] co-treated with [manganese chloride results in increased abundance of Manganese]] results in increased expression of HSPD1 mRNA (PMID 39836092)
- [[sodium arsenite results in increased abundance of Arsenic] co-treated with [manganese chloride results in increased abundance of Manganese]] results in increased expression of HSPE1 mRNA (PMID 39836092)
- [sodium arsenite results in increased abundance of Arsenic] which results in increased expression of HSPE1 mRNA (PMID 39836092)
- [[sodium arsenite results in increased abundance of Arsenic] co-treated with [manganese chloride results in increased abundance of Manganese]] results in decreased expression of HSPG2 mRNA (PMID 39836092)
- [sodium arsenite results in increased abundance of Arsenic] which results in decreased expression of HSPG2 mRNA (PMID 39836092)
- [sodium arsenite co-treated with lead acetate] results in increased expression of HSPH1 protein (PMID 38072110)
- [sodium arsenite co-treated with Tretinoin] results in increased expression of HSPH1 protein (PMID 39571964)
- [[sodium arsenite results in increased abundance of Arsenic] co-treated with [manganese chloride results in increased abundance of Manganese]] results in increased expression of HSPH1 mRNA (PMID 39836092)
- [sodium arsenite results in increased abundance of Arsenic] which results in increased expression of HSPH1 mRNA (PMID 39836092)
- [sodium arsenite results in increased abundance of arsenite] which results in increased expression of HTATIP2 mRNA (PMID 32076005)
- [[sodium arsenite results in increased abundance of Arsenic] co-treated with [manganese chloride results in increased abundance of Manganese]] results in decreased expression of HTR1D mRNA (PMID 39836092)
- [sodium arsenite results in increased abundance of Arsenic] which results in increased expression of HTRA3 mRNA (PMID 39836092)
- [sodium arsenite results in increased abundance of Arsenic] which results in decreased expression of HTT mRNA (PMID 39836092)
- [sodium arsenite co-treated with Tretinoin] results in decreased expression of HUWE1 protein (PMID 39571964)
- [sodium arsenite results in increased abundance of Arsenic] which results in decreased expression of HUWE1 mRNA (PMID 39836092)
- [sodium arsenite results in increased abundance of Arsenic] which results in increased expression of HYCC1 mRNA (PMID 39836092)
- [[sodium arsenite results in increased abundance of Arsenic] co-treated with [manganese chloride results in increased abundance of Manganese]] results in increased expression of HYI mRNA (PMID 39836092)
- [sodium arsenite results in increased abundance of Arsenic] which results in increased expression of HYI mRNA (PMID 39836092)
- [sodium arsenite results in increased abundance of Arsenic] which results in increased expression of HYOU1 mRNA (PMID 39836092)
- [sodium arsenite co-treated with Tretinoin] results in increased expression of HYPK protein (PMID 39571964)
- [[sodium arsenite results in increased abundance of Arsenic] co-treated with [manganese chloride results in increased abundance of Manganese]] results in increased expression of HYPK mRNA (PMID 39836092)
- [sodium arsenite results in increased abundance of Arsenic] which results in increased expression of HYPK mRNA (PMID 39836092)
- [[sodium arsenite results in increased abundance of Arsenic] co-treated with [manganese chloride results in increased abundance of Manganese]] results in decreased expression of ICA1L mRNA (PMID 39836092)
- Enalapril inhibits the reaction [sodium arsenite results in increased secretion of ICAM1 protein modified form] (PMID 28973481)
- [sodium arsenite co-treated with TNF protein] results in decreased expression of ICAM1 protein (PMID 9176145)
